OptFlux repository model iBif452: Valine, Leucine, and Isoleucine
Organism: an organism that the file does not name
15 reactions and 11 genes.

reaction | equation | compartment | EC | gene rule | PMID
L-threonine deaminase | L-Threonine_C4H9NO3 => Ammonium_H3N + 2-Oxobutanoate_C4H6O3 | cytosol | 4.3.1.19 | BIFADO_01428 | -
2-aceto-2-hydroxybutanoate synthase | H+ + Pyruvate_C3H4O3 + 2-Oxobutanoate_C4H6O3 => CO2_CO2 + (S)-2-Aceto-2-hydroxybutanoate_C6H10O4 | cytosol | 2.2.1.6 | BIFADO_00443 and BIFADO_00444 | -
ketol-acid reductoisomerase (2-Acetolactate) | H+ + NADPH_C21H30N7O17P3 + (S)-2-Aceto-2-hydroxybutanoate_C6H10O4 <=> NADP+_C21H28N7O17P3 + (R)-2,3-Dihydroxy-3-methylpentanoate_C6H12O4 | cytosol | 1.1.1.86 | BIFADO_00253 and BIFADO_00254 | -
ketol-acid reductoisomerase (2,3-dihydroxy-3-methylbutanoate) | NADP+_C21H28N7O17P3 + (R)-2,3-Dihydroxy-3-methylbutanoate_C5H10O4 <=> H+ + NADPH_C21H30N7O17P3 + (S)-2-Acetolactate_C5H8O4 | cytosol | 1.1.1.86 | BIFADO_00253 and BIFADO_00254 | -
Dihydroxy-acid dehydratase (2,3-dihydroxy-3-methylpentanoate) | (R)-2,3-Dihydroxy-3-methylpentanoate_C6H12O4 => H2O_H2O + (S)-3-Methyl-2-oxopentanoate_C6H10O3 | cytosol | 4.2.1.9 | BIFADO_00853 | -
isoleucine transaminase | L-Isoleucine_C6H13NO2 + 2-Oxoglutarate_C5H6O5 <=> L-Glutamate_C5H9NO4 + (S)-3-Methyl-2-oxopentanoate_C6H10O3 | cytosol | 2.6.1.42 | BIFADO_01265 | -
leucine transaminase (irreversible) | L-Glutamate_C5H9NO4 + 4-Methyl-2-oxopentanoate_C6H10O3 => L-Leucine_C6H13NO2 + 2-Oxoglutarate_C5H6O5 | cytosol | 2.6.1.42 | BIFADO_01265 | -
valine transaminase | L-Valine_C5H11NO2 + 2-Oxoglutarate_C5H6O5 <=> L-Glutamate_C5H9NO4 + 3-Methyl-2-oxobutanoate_C5H8O3 | cytosol | 2.6.1.42 | BIFADO_01265 | -
2-isopropylmalate synthase | H2O_H2O + Acetyl-CoA_C23H38N7O17P3S + 3-Methyl-2-oxobutanoate_C5H8O3 => H+ + Coenzyme A_C21H36N7O16P3S + 3-Carboxy-3-hydroxy-4-methylpentanoate_C7H12O5 | cytosol | 2.3.3.13 | BIFADO_00347 | -
2-isopropylmalate hydratase | H2O_H2O + 2-Isopropylmaleate_C7H10O4 <=> 3-Carboxy-3-hydroxy-4-methylpentanoate_C7H12O5 | cytosol | 4.2.1.33 | BIFADO_00388 and BIFADO_00389 | -
3-isopropylmalate dehydratase | 3-Carboxy-2-hydroxy-4-methylpentanoate_C7H12O5 <=> H2O_H2O + 2-Isopropylmaleate_C7H10O4 | cytosol | 4.2.1.33 | BIFADO_00388 and BIFADO_00389 | -
dihydroxy-acid dehydratase (2,3-dihydroxy-3-methylbutanoate) | (R)-2,3-Dihydroxy-3-methylbutanoate_C5H10O4 => H2O_H2O + 3-Methyl-2-oxobutanoate_C5H8O3 | cytosol | 4.2.1.9 | BIFADO_00853 | -
3-isopropylmalate dehydrogenase | NAD+_C21H27N7O14P2 + 3-Carboxy-2-hydroxy-4-methylpentanoate_C7H12O5 => H+ + NADH_C21H29N7O14P2 + 3-Carboxy-4-methyl-2-oxopentanoate_C7H10O5 | cytosol | 1.1.1.85 | BIFADO_01824 | -
2-Oxo-4-methyl-3-carboxypentanoate decarboxylation | H+ + 3-Carboxy-4-methyl-2-oxopentanoate_C7H10O5 => CO2_CO2 + 4-Methyl-2-oxopentanoate_C6H10O3 | cytosol | 1.1.1.85 | BIFADO_01824 | -
acetolactate synthase | H+ + 2 Pyruvate_C3H4O3 => CO2_CO2 + (S)-2-Acetolactate_C5H8O4 | cytosol | 2.2.1.6 | BIFADO_00443 and BIFADO_00444 | -